Netherton syndrome
KEGG disease H00671
Category: Congenital malformation

Netherton syndrome is a rare autosomal recessive genodermatosis consisting of erythroderma, ichthyosis linearis circumflexa, and hair shaft abnormalities with a bamboo shoot appearance (trichorrhexis invaginata). Atopic diathesis is commonly associated with the condition.

Genes
- SPINK5 (serine peptidase inhibitor Kazal type 5)

Classification
- Human diseases in ICD-11 classification > 20 Developmental anomalies > Multiple developmental anomalies or syndromes > LD27  Syndromes with skin or mucosal anomalies as a major feature

Cross-references
- ICD-11: LD27.2
- MeSH: D056770
- OMIM: 256500

References
- Siegel DH and Howard R. Molecular advances in genetic skin diseases. Curr Opin Pediatr 14:419-25 (2002) doi:10.1097/00008480-200208000-00011
- Sun JD and Linden KG. Netherton syndrome: a case report and review of the literature. Int J Dermatol 45:693-7 (2006) doi:10.1111/j.1365-4632.2005.02637.x
